A KEGG ortholog group

## Pathways
  Exopolysaccharide biosynthesis (map00543)

The ortholog described above: exopolysaccharide biosynthesis glycosyltransferase PssC
KEGG ortholog K25905
Symbol: pssC

## Cross-references
  COG: COG1216
  CAZy: GT2

## References
  Guerreiro N et al. Elevated levels of synthesis of over 20 proteins results after mutation of the Rhizobium leguminosarum exopolysaccharide synthesis gene pssA. J Bacteriol 182:4521-32 (2000) PMID:10913086
